Relations of Homo sapiens DDHD1 in Comparative Toxicogenomics Database, through Pathway Commons
This database curates links between chemicals and genes. Its gene-to-gene pairs are inferred by rule, often only because both genes are linked to the same chemical, so the cited papers may not show a direct effect.

DDHD1 has its expression controlled by NOG [PMID 27188386].
DDHD1 has its state changed by AQP7 [PMID 11972053, 32406909]; AQP9 [PMID 11972053, 19341753, 32406909]; AS3MT [PMID 28537708, 32406909]; CTSL [PMID 23968587, 32406909]; GSTO1 [PMID 16930657, 32406909]; PNP [PMID 12928150, 19248796, 32406909]; SLCO1B1 [PMID 16479312, 32406909].
DDHD1 is affected by (-)-epigallocatechin 3-gallate [PMID 22079256]; 17beta-estradiol [PMID 31614463]; 2,3,7,8-tetrachlorodibenzodioxine [PMID 21570461, 22298810]; FR900359 [PMID 37730182]; Lactic Acid [PMID 30851411]; Resveratrol [PMID 23557933]; aflatoxin B1 [PMID 27153756]; all-trans-retinoic acid [PMID 33167477]; aristolochic acid A [PMID 33212167]; arsenite(3-) [PMID 32406909]; dorsomorphin [PMID 27188386]; doxorubicin [PMID 29803840]; ethyl methanesulfonate [PMID 23649840]; formaldehyde [PMID 23649840]; irinotecan [PMID 18927307]; ivermectin [PMID 32959892]; levonorgestrel [PMID 19074003]; methyl methanesulfonate [PMID 23649840]; methylarsonous acid [PMID 24625837]; paracetamol [PMID 22230336, 33387578]; pesticide [PMID 30248838]; potassium chromate [PMID 22079256]; succimer [PMID 26378955]; testosterone undecanoate [PMID 19074003]; trichostatin A [PMID 24935251].
DDHD1 is affected by valproic acid [PMID 17963808, 23179753, 24383497, 24935251, 25192806, 25979313 and 4 more].
DDHD1 is in a complex with G3BP1.